SMPX (Homo sapiens): relations recorded in Comparative Toxicogenomics Database
Pathway Commons computed the links between genes from records about chemicals. Many just mean that two genes share a chemical or a treatment in the cited papers.

SMPX has its expression controlled by NOG [PMID 27188386].
SMPX is affected by 17beta-estradiol [PMID 19484750, 20106945, 32145629]; 4,4'-sulfonyldiphenol [PMID 31601247]; CGP 52608 [PMID 28238834]; N(alpha)-methyl-L-tryptophan [PMID 31054353]; O-methyleugenol [PMID 32234424]; aflatoxin B1 [PMID 20106945, 22100608, 30157460]; benzo[a]pyrene [PMID 22228805, 27901495, 32234424]; bisphenol A [PMID 31601247]; bisphenol F [PMID 31601247]; butanal [PMID 26079696]; copper(II) sulfate [PMID 19549813]; cyclosporin A [PMID 20106945, 25562108]; dorsomorphin [PMID 27188386]; doxorubicin [PMID 29803840]; hydrogen peroxide [PMID 20044591]; paracetamol [PMID 29067470]; pentanal [PMID 26079696]; sunitinib [PMID 31533062]; triclosan [PMID 30510588]; valproic acid [PMID 24383497, 24935251, 26272509, 27188386].
SMPX is in a complex with RORA.